EC 1.1.1.77: lactaldehyde reductase

Reaction catalysed:
- (R)-propane-1,2-diol + NAD(+) = (R)-lactaldehyde + NADH + H(+)
- (S)-propane-1,2-diol + NAD(+) = (S)-lactaldehyde + NADH + H(+)
Other names: propanediol oxidoreductase
Class: Oxidoreductases (EC 1.-.-.-) > Acting on the CH-OH group of donors (EC 1.1.-.-) > With NAD(+) or NADP(+) as acceptor (EC 1.1.1.-)
Rhea reactions: (S)-propane-1,2-diol + NAD(+) = (S)-lactaldehyde + NADH + H(+) (RHEA:15933); (R)-propane-1,2-diol + NAD(+) = (R)-lactaldehyde + NADH + H(+) (RHEA:23872)
Cofactors recorded on its proteins: Fe cation (2)
Pathways recorded on its proteins:
- Carbohydrate degradation; L-fucose degradation (2)

Swiss-Prot proteins (2 in 2 organisms):
- Escherichia coli (strain K12): fucO (P0A9S1)
- Escherichia coli O157:H7: fucO (P0A9S2)
